Glanzmann thrombasthenia
KEGG disease H00226
Category: Hematologic disease

Glanzmann thrombasthenia (GT) is a rare autosomal recessive bleeding syndrome affecting the megakaryocyte lineage and characterized by lack of platelet aggregation. This disease is caused by mutation in the integrin family receptor genes encoding platelet glycoprotein alpha-IIb or platelet glycoprotein IIIa.

Genes
(GT1) ITGA2B (integrin subunit alpha 2b)
(GT2) ITGB3 (integrin subunit beta 3)

Pathways
Efferocytosis (hsa04148)
Integrin signaling (hsa04518)
Focal adhesion (hsa04510)
Neutrophil extracellular trap formation (hsa04613)
Hematopoietic cell lineage (hsa04640)
Platelet activation (hsa04611)
ECM-receptor interaction (hsa04512)
IGSF CAM signaling (hsa04517)

Networks
Efferocytosis (nt06535)
IgSF CAM signaling (nt06546)
Integrin signaling (nt06548)

Parent group
Bleeding disorder platelet-type

Classification
Human diseases in ICD-11 classification > 03 Diseases of the blood or blood-forming organs > Coagulation defects, purpura or other haemorrhagic or related conditions > 3B62  Qualitative platelet defects
Pathway-based classification of diseases > Cellular process > nt06535  Efferocytosis
Pathway-based classification of diseases > Cellular process > nt06546  IgSF CAM signaling
Pathway-based classification of diseases > Cellular process > nt06548  Integrin signaling

Cross-references
ICD-11: 3B62.0Y
OMIM: 273800 619267

References
Nurden AT. Glanzmann thrombasthenia. Orphanet J Rare Dis 1:10 (2006) doi:10.1186/1750-1172-1-10
Nair S et al. Glanzmann's thrombasthenia: updated. Platelets 13:387-93 (2002) doi:10.1080/0953710021000024394
Burk CD et al. A deletion in the gene for glycoprotein IIb associated with Glanzmann's thrombasthenia. J Clin Invest 87:270-6 (1991) PMID:1702098 [ITGA2B]
Jallu V et al. AlphaIIbbeta3 integrin: new allelic variants in Glanzmann thrombasthenia, effects on ITGA2B and ITGB3 mRNA splicing, expression, and structure-function. Hum Mutat 31:237-46 (2010) PMID:20020534 [ITGA2B, ITGB3]
